Butylated Hydroxyanisole
Danio rerio, Comparative Toxicogenomics Database, MeSH D002083

Effects on cell and tissue processes:
- Butylated Hydroxyanisole results in increased apoptotic process, in Embryo, Nonmammalian (PMID 32909836)
- Butylated Hydroxyanisole results in increased DNA modification, in Embryo, Nonmammalian (PMID 32909836)
- [Butylated Hydroxyanisole results in increased DNA modification] which results in increased abundance of 8-Hydroxy-2'-Deoxyguanosine, in Embryo, Nonmammalian (PMID 32909836)
- Butylated Hydroxyanisole affects embryo development, in Heart (PMID 32909836)
- Butylated Hydroxyanisole affects embryo development, in Tail (PMID 32909836)
- Butylated Hydroxyanisole affects embryo development, in Head (PMID 32909836)
- Butylated Hydroxyanisole results in decreased hatching, in Embryo, Nonmammalian (PMID 32909836)
- Butylated Hydroxyanisole results in increased necrotic cell death, in Embryo, Nonmammalian, Brain (PMID 32909836)
- Butylated Hydroxyanisole results in increased reactive oxygen species metabolic process, in Embryo, Nonmammalian (PMID 32909836)
- [Butylated Hydroxyanisole results in increased reactive oxygen species metabolic process] which results in increased abundance of Reactive Oxygen Species, in Embryo, Nonmammalian (PMID 32909836)
